MNXR121196: reaction in the MetaNetX namespace

Reaction: 2'-N,N-dihydroxynocardicin C + 2 an oxidized ferredoxin [iron-sulfur] cluster + H2O = 2'-N-hydroxynocardicin C + 2 a reduced ferredoxin [iron-sulfur] cluster + 2 H(+) + O2
Mass and charge balanced.
Compounds:
- 2'-N,N-dihydroxynocardicin C (MNXM164074; chebi:231962), C23H25N4O10, charge -1, SMILES [NH3+][C@H](CCOC1=CC=C([C@H](C(=O)N[C@H]2CN([C@@H](C(=O)[O-])C3=CC=C(O)C=C3)C2=O)N(O)O)C=C1)C(=O)[O-]
- an oxidized ferredoxin [iron-sulfur] cluster (MNXM178; metacycM:Oxidized-ferredoxins), Fe2S2*8, charge 2, SMILES [*][*][Fe+3]1([*][*])[S-2][Fe+3]([*][*])([*][*])[S-2]1
- H2O (WATER; mnx:WATER), H2O, charge 0, SMILES [H]O[H]
- 2'-N-hydroxynocardicin C (MNXM164075; chebi:231961), C23H25N4O9, charge -1, SMILES [NH3+][C@H](CCOC1=CC=C([C@@H](NO)C(=O)N[C@H]2CN([C@@H](C(=O)[O-])C3=CC=C(O)C=C3)C2=O)C=C1)C(=O)[O-]
- a reduced ferredoxin [iron-sulfur] cluster (MNXM169; metacycM:Reduced-ferredoxins), Fe2S2*8, charge 1, SMILES [*][*][Fe+2]1([*][*])[S-2][Fe+3]([*][*])([*][*])[S-2]1
- H(+) (MNXM1; mnx:PROTON), H, charge 1, SMILES [H+]
- O2 (MNXM735438; chebi:15379), O2, charge 0, SMILES O=O

The same reaction in each source database:
- MetaCyc RXN-17841: 2'-N-hydroxy-nocardicin c + dioxygen + 2 a reduced ferredoxin [iron-sulfur] cluster + 2 H+ = 2'-N,N-dihydroxy-nocardicin c + H2O + 2 an oxidized ferredoxin [iron-sulfur] cluster
